Organism: Homo sapiens
Location: Cell membrane; Single-pass type I membrane protein
General function: Involved in calcium ion binding
Specific function: Potential calcium-dependent cell-adhesion protein. May be involved in the establishment and maintenance of specific neuronal connections in the brain
Domains: Cadherin (PF00028), Cadherin_2 (PF08266)

Associated metabolites
Calcium

Gene Ontology
Component: cell part; membrane; plasma membrane
Function: ion binding; cation binding; metal ion binding; binding; calcium ion binding
Process: cellular process; cell adhesion; cell-cell adhesion; homophilic cell adhesion

References
PMID 15489334, PMID 19608861, PMID 10380929, PMID 11322959

Protein: Protocadherin beta-2 (gene PCDHB2, UniProt Q9Y5E7, HMDBP07892, locus 5q31); also called PCDH-beta-2